ModelSEED biochemistry: compounds

GDNT-1 (cpd47624): formula C92H180O11, charge 0, mass 1462.427; SMILES C[C@@H]1CCC[C@H](C)CCC[C@H](C)CC[C@@H](C)CCC[C@@H](C)CCC[C@@H](C)CCC[C@@H](C)CCO[C@H](CO)COCC[C@H](C)CCCC2CCC(C2)[C@H](C)CCC[C@H](C)CC[C@@H](C)CCC[C@@H](C)CCC[C@@H](C)CCC[C@@H](C)CCO[C@H](CO[C@H]2[C@H](O)[C@@H](O)[C@@H](O)[C@@]2(O)CO)COCC[C@H](C)CCC1; InChIKey NJDNDOBSESCRFV-IGGZOETPSA-N; synonyms calditoglycerocaldarchaeol-1; MetaCyc CPD-25346
GDNT-2 (cpd47625): formula C92H178O11, charge 0, mass 1460.412; SMILES C[C@@H]1CCC[C@H](C)CCC[C@H](C)CC[C@@H](C)CCC[C@@H](C)C2CCC(CCC[C@@H](C)CCOC[C@@H](CO[C@H]3[C@H](O)[C@@H](O)[C@@H](O)[C@@]3(O)CO)OCC[C@H](C)CCC[C@H](C)CCC[C@H](C)CCC[C@H](C)CC[C@@H](C)CCC[C@@H](C)C3CCC(CCC[C@@H](C)CCOC[C@@H](CO)OCC[C@H](C)CCC1)C3)C2; InChIKey KDRLNLDIRVJKGX-AQCORSKESA-N; synonyms calditoglycerocaldarchaeol-2; MetaCyc CPD-25347
GDNT-3 (cpd47626): formula C92H176O11, charge 0, mass 1458.396; SMILES C[C@@H]1CCC[C@H](C)CCC[C@H](C)CC[C@@H](C)CCC[C@@H](C)[C@@H]2CC[C@H](CCC[C@@H](C)CCOC[C@@H](CO[C@H]3[C@H](O)[C@@H](O)[C@@H](O)[C@@]3(O)CO)OCC[C@H](C)CCC[C@H]3CC[C@H](C3)[C@H](C)CCC[C@H](C)CC[C@@H](C)CCC[C@@H](C)[C@H]3CC[C@@H](CCC[C@@H](C)CCOC[C@@H](CO)OCC[C@H](C)CCC1)C3)C2; InChIKey UYAOIYIKKHYPSA-HHGNHBBASA-N; synonyms calditoglycerocaldarchaeol-3; MetaCyc CPD-25348
GDNT-0 (cpd47627): formula C92H182O11, charge 0, mass 1464.443; SMILES C[C@@H]1CCC[C@H](C)CCC[C@H](C)CC[C@@H](C)CCC[C@@H](C)CCC[C@@H](C)CCC[C@@H](C)CCO[C@H](CO[C@H]2[C@H](O)[C@@H](O)[C@@H](O)[C@@]2(O)CO)COCC[C@H](C)CCC[C@H](C)CCC[C@H](C)CCC[C@H](C)CC[C@@H](C)CCC[C@@H](C)CCC[C@@H](C)CCC[C@@H](C)CCO[C@H](CO)COCC[C@H](C)CCC1; InChIKey IJPWROQOANOMJA-GNXCCPNSSA-N; synonyms calditoglycerocaldarchaeol-0; MetaCyc CPD-25345
PDGT-0 (cpd47628): formula C88H176O6, charge 0, mass 1330.355; SMILES CCC1OCC[C@H](C)CCC[C@H](C)CCC[C@H](C)CCC[C@H](C)CC[C@@H](C)CCC[C@@H](C)CCC[C@@H](C)CCC[C@@H](C)CCO[C@H](CO)COCC[C@H](C)CCC[C@H](C)CCC[C@H](C)CCC[C@H](C)CC[C@@H](C)CCC[C@@H](C)CCC[C@@H](C)CCC[C@@H](C)CCO[C@@H]1CO; InChIKey GCBKJSVWEMJYJC-UHFFFAOYSA-N; MetaCyc CPD-25328; reaction: S-Adenosyl-L-methionine + BDGT-0 <=> S-Adenosyl-homocysteine + H+ + PDGT-0 (rxn57752)
PDGT-2 (cpd47629): formula C88H172O6, charge 0, mass 1326.323; SMILES CCC1OCC[C@H](C)CCCC2CCC(C2)[C@H](C)CCC[C@H](C)CC[C@@H](C)CCC[C@@H](C)CCC[C@@H](C)CCC[C@@H](C)CCO[C@H](CO)COCC[C@H](C)CCCC2CCC(C2)[C@H](C)CCC[C@H](C)CC[C@@H](C)CCC[C@@H](C)CCC[C@@H](C)CCC[C@@H](C)CCO[C@@H]1CO; InChIKey PSIYWIFUSKIKHZ-NIPHTIMLSA-N; MetaCyc CPD-25334; reaction: S-Adenosyl-L-methionine + BDGT-2 <=> S-Adenosyl-homocysteine + H+ + PDGT-2 (rxn59045)
PDGT-1 (cpd47630): formula C88H174O6, charge 0, mass 1328.339; SMILES CCC1OCC[C@H](C)CCC[C@H](C)CCC[C@H](C)CCC[C@H](C)CC[C@@H](C)CCC[C@@H](C)CCC[C@@H](C)CCC[C@@H](C)CCO[C@H](CO)COCC[C@H](C)CCCC2CCC(C2)[C@H](C)CCC[C@H](C)CC[C@@H](C)CCC[C@@H](C)CCC[C@@H](C)CCC[C@@H](C)CCO[C@@H]1CO; InChIKey JNIHWTRQLGGRPM-UHFFFAOYSA-N; MetaCyc CPD-25335; reaction: S-Adenosyl-L-methionine + BDGT-1 <=> S-Adenosyl-homocysteine + H+ + PDGT-1 (rxn60249)
glycerol dibiphytanol diether (cpd47634): formula C84H172O5, charge 0, mass 1262.28; SMILES C.C[C@H](CCC[C@H](C)CCC[C@H](C)CC[C@@H](C)CCC[C@@H](C)CCC[C@@H](C)CCC[C@@H](C)CCO)CCC[C@@H](C)CCOC[C@@H](CO)OCC[C@H](C)CCC[C@H](C)CCC[C@H](C)CCC[C@H](C)CC[C@@H](C)CCC[C@@H](C)CCC[C@@H](C)CCC[C@@H](C)CCO; InChIKey JVGLIBJJWYIHFS-LUJGEYHYSA-N; synonyms GDD-0; MetaCyc CPD-25330
BDD-0 (cpd47635): formula C84H172O5, charge 0, mass 1261.272; SMILES C.CC(OCC[C@H](C)CCC[C@H](C)CCC[C@H](C)CCC[C@H](C)CC[C@@H](C)CCC[C@@H](C)CCC[C@@H](C)CCC[C@@H](C)CCO)[C@@H](CO)OCC[C@H](C)CCC[C@H](C)CCC[C@H](C)CCC[C@H](C)CC[C@@H](C)CCC[C@@H](C)CCC[C@@H](C)CCCCCCO; InChIKey QCGIRTMOHVTDJV-KBLNSCDFSA-N; MetaCyc CPD-25331
1-(13-methyltetradecyl)-2,3-di-(13-methyltetradecanoyl)-glycerol (cpd47636): formula C48H94O5, charge 0, mass 751.268; SMILES CC(C)CCCCCCCCCCCCOC[C@H](COC(=O)CCCCCCCCCCCC(C)C)OC(=O)CCCCCCCCCCCC(C)C; InChIKey KVQANZNUZBQHOF-YACUFSJGSA-N; synonyms TG-1; MetaCyc CPD-25310
2,3-bis-O-geranylfarnesyl-sn-glycero-1-phospho-3'-sn-glycerol (cpd47637): formula C56H94O8P, charge -1, mass 926.328; SMILES CC(C)=CCC/C(C)=C/CC/C(C)=C/CC/C(C)=C/CC/C(C)=C/COC[C@@H](COP(=O)([O-])OC[C@H](O)CO)OC/C=C(\C)CC/C=C(\C)CC/C=C(\C)CC/C=C(\C)CCC=C(C)C; InChIKey RUSROOGFGMBPGZ-KKKOILLXSA-M; synonyms DGFGP-glycerol; digeranylfarnesylglyceryl phosphoglycerol; MetaCyc CPD-25558
CDP-2,3-bis-O-geranylfarnesyl-sn-glycerol (cpd47639): formula C62H99N3O13P2, charge -2, mass 1156.424; SMILES CC(C)=CCC/C(C)=C/CC/C(C)=C/CC/C(C)=C/CC/C(C)=C/COC[C@@H](COP(=O)([O-])OP(=O)([O-])OC[C@H]1O[C@@H](n2ccc(N)nc2=O)[C@H](O)[C@@H]1O)OC/C=C(\C)CC/C=C(\C)CC/C=C(\C)CC/C=C(\C)CCC=C(C)C; InChIKey RQKAIMIPMKBPAS-IQQFFUCWSA-L; synonyms unsaturated C25,25 CDP-archaeol; MetaCyc CPD-25556; reaction: CTP + H+ + 2,3-bis-O-geranylfarnesyl-sn-glycerol 1-phosphate <=> PPi + CDP-2,3-bis-O-geranylfarnesyl-sn-glycerol (rxn59381)
2,3-bis-O-sesterterpanyl-sn-glycero-1-phospho-1'-(2'-O-alpha-D-glucosyl)-myo-inositol (cpd47640): formula C65H128O16P, charge -1, mass 1196.69; SMILES CC(C)CCC[C@@H](C)CCC[C@@H](C)CCC[C@@H](C)CCC[C@@H](C)CCOC[C@@H](COP(=O)([O-])O[C@H]1[C@H](O)[C@@H](O)[C@H](O)[C@@H](O)[C@H]1O[C@H]1O[C@H](CO)[C@@H](O)[C@H](O)[C@H]1O)OCC[C@H](C)CCC[C@H](C)CCC[C@H](C)CCC[C@H](C)CCCC(C)C; InChIKey BPRLMRWBDQIVIO-NNQXAYKWSA-M; synonyms 2,3-bis-O-(sesterterpanyl)-sn-glycerophosphol(glucosyl)inositol; C25,25-archetidyl(glucosyl)inositol; saturated C25,C25 archaetidyl(glucosyl)inositol; MetaCyc CPD-25563; reaction: UDP-glucose + 2,3-bis-O-sesterterpanyl-sn-glycero-1-phospho-1'-myo-inositol <=> UDP + H+ + 2,3-bis-O-sesterterpanyl-sn-glycero-1-phospho-1'-(2'-O-alpha-D-glucosyl)-myo-inositol (rxn57086)
3-methyl-4-(methylsulfanyl)phenol (cpd47643): formula C8H10OS, charge 0, mass 154.226; SMILES CSc1ccc(O)cc1C; InChIKey VKALYYFVKBXHTF-UHFFFAOYSA-N; synonyms MMTP; MetaCyc CPD-22349; reaction: H2O + Fenamiphos => H+ + 3-methyl-4-(methylsulfanyl)phenol + ethoxy(isopropylamino)phosphinate (rxn58227)
2,3-bis-O-sesterterpanyl-sn-glycerol (cpd47644): formula C53H108O3, charge 0, mass 793.434; SMILES CC(C)CCC[C@@H](C)CCC[C@@H](C)CCC[C@@H](C)CCC[C@@H](C)CCOC[C@@H](CO)OCC[C@H](C)CCC[C@H](C)CCC[C@H](C)CCC[C@H](C)CCCC(C)C; InChIKey XKYNJPDAIQTJIU-DZNKVTBOSA-N; synonyms C25,25-archaeol; MetaCyc CPD-25564
2,3-bis-O-sesterterpanyl-sn-glycero-1-phosphoserine (cpd47646): formula C56H113NO8P, charge -1, mass 959.484; SMILES CC(C)CCC[C@@H](C)CCC[C@@H](C)CCC[C@@H](C)CCC[C@@H](C)CCOC[C@@H](COP(=O)([O-])OC[C@H]([NH3+])C(=O)[O-])OCC[C@H](C)CCC[C@H](C)CCC[C@H](C)CCC[C@H](C)CCCC(C)C; InChIKey DTSLXIJNDQRNQE-GUSLRPCMSA-M; synonyms saturated C25,25 archaetidylserine; MetaCyc CPD-25562; reaction: L-Serine + CDP-2,3-bis-O-sesterterpanyl-sn-glycerol <=> CMP + H+ + 2,3-bis-O-sesterterpanyl-sn-glycero-1-phosphoserine (rxn60034)
2,3-bis-O-sesterterpanyl-sn-glycero-1-phospho-3'-sn-glycerol (cpd47647): formula C56H114O8P, charge -1, mass 946.485; SMILES CC(C)CCC[C@@H](C)CCC[C@@H](C)CCC[C@@H](C)CCC[C@@H](C)CCOC[C@@H](COP(=O)([O-])OC[C@H](O)CO)OCC[C@H](C)CCC[C@H](C)CCC[C@H](C)CCC[C@H](C)CCCC(C)C; InChIKey QAURTGQJTXIUIK-FTRMTNLNSA-M; synonyms disesterterpanylglyceryl phosphoglycerol; MetaCyc CPD-25559
lyngbyabellin B (cpd47649): formula C28H40Cl2N4O7S2, charge 0, mass 679.673; SMILES CC(C)[C@@H]1NC(=O)CNC(=O)[C@H]2CSC(=N2)[C@H](C(C)(C)O)OC(=O)C(C)(C)[C@H](CCCC(C)(Cl)Cl)OC(=O)c2csc1n2; InChIKey XZRCVAJXDSWDNB-DJABAAGCSA-N; MetaCyc CPD-22157
sn-caldarchaeol-0-1-phosphoethanolamine (cpd47650): formula C88H178NO9P, charge 0, mass 1425.349; SMILES C[C@@H]1CCC[C@H](C)CCC[C@H](C)CC[C@@H](C)CCC[C@@H](C)CCC[C@@H](C)CCC[C@@H](C)CCO[C@H](COP(=O)([O-])OCC[NH3+])COCC[C@H](C)CCC[C@H](C)CCC[C@H](C)CCC[C@H](C)CC[C@@H](C)CCC[C@@H](C)CCC[C@@H](C)CCC[C@@H](C)CCO[C@H](CO)COCC[C@H](C)CCC1; InChIKey ZJNYDPNHEYDDCA-UHFFFAOYSA-N; synonyms sn-GDGT-0-1-phosphoethanolamine; MetaCyc CPD-25343
corypalmine (cpd47651): formula C20H23NO4, charge 0, mass 341.406; SMILES COc1cc2c(cc1O)CCN1Cc3c(ccc(OC)c3OC)C[C@H]21; InChIKey BMCZTYDZHNTKPR-MRXNPFEDSA-N; MetaCyc CPD-21985
9-[2'-tert-butyl-7'-(carbazol-9-yl)-9,9'-spirobi[fluorene]-7-yl]carbazole (cpd47652): formula C53H38N2, charge 0, mass 702.897; SMILES CC(C)(C)c1ccc2c(c1)C1(c3ccccc3-c3ccc(-n4c5ccccc5c5ccccc54)cc31)c1cc(-n3c4ccccc4c4ccccc43)ccc1-2; InChIKey SXGNWWCBWRWKFW-UHFFFAOYSA-N; synonyms richard E; MetaCyc CPD-21846
ppApp (cpd47653): synonyms (p)ppApp; MetaCyc CPD0-2692
1-nitrobiuret (cpd47654): formula C2H4N4O4, charge 0, mass 148.078; SMILES NC(=O)NC(=O)N[N+](=O)[O-]; InChIKey PDMSYILLGCPHSS-UHFFFAOYSA-N; MetaCyc CPD-21690; reaction: NH3 + 1-carboxynitrourea => H2O + 1-nitrobiuret (rxn59681)
(2S)-2-aminotetradecanoate (cpd47655): formula C14H29NO2, charge 0, mass 243.389; SMILES CCCCCCCCCCCC[C@H]([NH3+])C(=O)[O-]; InChIKey BVXKPGXJOLWHFI-ZDUSSCGKSA-N; MetaCyc CPD-25988
dolicholide (cpd47657): formula C28H46O6, charge 0, mass 478.668; SMILES C=C(C(C)C)[C@@H](O)[C@H](O)[C@@H](C)[C@H]1CC[C@H]2[C@@H]3COC(=O)[C@H]4C[C@H](O)[C@H](O)C[C@]4(C)[C@H]3CC[C@]12C; InChIKey PPFRJNLKWADOTL-WOGJWQOOSA-N; synonyms DL; MetaCyc CPD-25301
alpha-D-sorbopyranose (cpd47658): formula C6H12O6, charge 0, mass 180.157; SMILES OC[C@]1(O)OC[C@@H](O)[C@H](O)[C@H]1O; InChIKey LKDRXBCSQODPBY-MOJAZDJTSA-N; MetaCyc CPD-24972
dolichosterone (cpd47659): formula C28H46O5, charge 0, mass 462.668; SMILES C=C(C(C)C)[C@@H](O)[C@H](O)[C@@H](C)[C@H]1CC[C@H]2[C@@H]3CC(=O)[C@H]4C[C@H](O)[C@H](O)C[C@]4(C)[C@H]3CC[C@]12C; InChIKey CYPKCRFYMBXYBU-NJSRRFNUSA-N; synonyms DS; MetaCyc CPD-21739
beta-D-sorbopyranose (cpd47660): formula C6H12O6, charge 0, mass 180.157; SMILES OC[C@@]1(O)OC[C@@H](O)[C@H](O)[C@H]1O; InChIKey LKDRXBCSQODPBY-JGWLITMVSA-N; MetaCyc CPD-24971
6-deoxodolichosterone (cpd47661): formula C28H48O4, charge 0, mass 448.685; SMILES C=C(C(C)C)[C@@H](O)[C@H](O)[C@@H](C)[C@H]1CC[C@H]2[C@@H]3CC[C@H]4C[C@H](O)[C@H](O)C[C@]4(C)[C@H]3CC[C@]12C; InChIKey YCYJLHFHRKUCQX-QDWYQEIHSA-N; MetaCyc CPD-21740
28-homodolicholide (cpd47662): formula C29H48O6, charge 0, mass 492.695; SMILES C/C=C(\C(C)C)[C@@H](O)[C@H](O)[C@@H](C)[C@H]1CC[C@H]2[C@@H]3COC(=O)[C@H]4C[C@H](O)[C@H](O)C[C@]4(C)[C@H]3CC[C@]12C; InChIKey LRRBQWHWKJDDAW-OXMALERUSA-N; synonyms 28-homoDL; MetaCyc CPD-25300
alpha-L-idopyranose (cpd47663): formula C6H12O6, charge 0, mass 180.157; SMILES OC[C@@H]1O[C@@H](O)[C@H](O)[C@@H](O)[C@@H]1O; InChIKey WQZGKKKJIJFFOK-DSOBHZJASA-N; MetaCyc CPD-24988
28-homodolichosterone (cpd47664): formula C29H48O5, charge 0, mass 476.695; SMILES C/C=C(\C(C)C)[C@@H](O)[C@H](O)[C@@H](C)[C@H]1CC[C@H]2[C@@H]3CC(=O)[C@H]4C[C@H](O)[C@H](O)C[C@]4(C)[C@H]3CC[C@]12C; InChIKey DXUFRIYNOOTWEO-HPPPSGJZSA-N; synonyms 28-homoDS; MetaCyc CPD-25298
6-deoxo-28-homodolichosterone (cpd47666): formula C29H50O4, charge 0, mass 462.712; SMILES C/C=C(\C(C)C)[C@@H](O)[C@H](O)[C@@H](C)[C@H]1CC[C@H]2[C@@H]3CC[C@H]4C[C@H](O)[C@H](O)C[C@]4(C)[C@H]3CC[C@]12C; InChIKey GQSRIBUSVVSLSQ-UJSZMYHFSA-N; synonyms 6-deoxo-28-homoDS; MetaCyc CPD-25299
N-acetyl-alpha-D-perosamine (cpd47667): formula C8H15NO5, charge 0, mass 205.21; SMILES CC(=O)N[C@H]1[C@H](O)[C@H](O)[C@@H](O)O[C@@H]1C; InChIKey LMIZXKMXHCOVTQ-PCRKCNGPSA-N; synonyms 4-acetamido-4,6-dideoxy-alpha-D-mannopyranose; MetaCyc CPD-23720
N-acetyl-beta-D-perosamine (cpd47669): formula C8H15NO5, charge 0, mass 205.21; SMILES CC(=O)N[C@H]1[C@H](O)[C@H](O)[C@H](O)O[C@@H]1C; InChIKey LMIZXKMXHCOVTQ-NDBSEGGWSA-N; synonyms 4-acetamido-4,6-dideoxy-beta-D-mannopyranose; MetaCyc CPD-23721
paraherquamide A (cpd47671): formula C28H35N3O5, charge 0, mass 493.602; SMILES CN1C(=O)C23C[C@@H]4C1(CN2CC[C@@]3(C)O)C[C@@]1(C(=O)Nc2c1ccc1c2OC=CC(C)(C)O1)C4(C)C; InChIKey UVZZDDLIOJPDKX-HCQYQZJFSA-N; MetaCyc CPD-25427
2-deoxyparaherquamide A (cpd47672): formula C28H38N3O4, charge 1, mass 480.626; SMILES CN1C(=O)[C@]23C[C@H]4C(C)(C)[C@]5(C[NH2+]c6c5ccc5c6OC=CC(C)(C)O5)C[C@@]41CN2CC[C@@]3(C)O; InChIKey DYVLXWPZFQQUIU-WGNDVSEMSA-O; synonyms Derquantel; MetaCyc CPD-25435